Reaction: NADH (MNXM10) + 5-methoxyindole-2-carboxylic acid (MNXM166565) + H(+) (MNXM1) = 5-methoxyindole-3-carbaldehyde (MNXM166564) + NAD(+) (MNXM8) + H2O (WATER)
Mass and charge balanced.
Compounds:
- NADH (MNXM10; chebi:57945), C21H27N7O14P2, charge -2, SMILES NC(=O)C1=CN([C@@H]2O[C@H](COP(=O)([O-])OP(=O)([O-])OC[C@H]3O[C@@H](N4C=NC5=C4N=CN=C5N)[C@H](O)[C@@H]3O)[C@@H](O)[C@H]2O)C=CC1
- 5-methoxyindole-2-carboxylic acid (MNXM166565; chebi:133222), C10H9NO3, charge 0, SMILES COC1=CC2=C(C=C1)NC(C(=O)O)=C2
- H(+) (MNXM1; mnx:PROTON), H, charge 1, SMILES [H+]
- 5-methoxyindole-3-carbaldehyde (MNXM166564; chebi:177034), C10H9NO2, charge 0, SMILES COC1=CC2=C(C=C1)NC=C2C=O
- NAD(+) (MNXM8; chebi:57540), C21H26N7O14P2, charge -1, SMILES NC(=O)C1=CC=C[N+]([C@@H]2O[C@H](COP(=O)([O-])OP(=O)([O-])OC[C@H]3O[C@@H](N4C=NC5=C4N=CN=C5N)[C@H](O)[C@@H]3O)[C@@H](O)[C@H]2O)=C1
- H2O (WATER; mnx:WATER), H2O, charge 0, SMILES [H]O[H]

The same reaction in each source database:
- SABIO-RK: NAD+ + H2O + 5-Methoxyindole-3-carboxaldehyde = NADH + H+ + 5-Methoxyindolecarboxylate

Names: aldehyde dehydrogenase (NAD(+))
EC numbers: 1.2.1.3 (aldehyde dehydrogenase (NAD(+)))
Source identifiers: SABIO-RK 6903
MetaNetX MNXR133041
